Organism: Saccharomyces cerevisiae S288C
Assembly: Heterotetramer

Components:
- TPK3 (cAMP-dependent protein kinase type 3, UniProt P05986), 2 copies
- BCY1 (cAMP-dependent protein kinase regulatory subunit, UniProt P07278), 2 copies

Evidence: biological system reconstruction evidence based on inference from background scientific knowledge used in manual assertion (ECO:0005547)
References: PMID 3037314

Complex: cAMP-dependent protein kinase complex variant 3
Complex Portal accession: CPX-571
Also called: cyclic AMP-dependent protein kinase complex; PKA complex

Inactive form of the cAMP-dependent protein kinase which assembles when cAMP concentrations are low. Exists as a tetramer composed of two catalytic subunits and two regulatory subunits. When cAMP concentrations are high, the nucleotide binds to the inhibitory BCY1 subunits, causing dissociation from and activation of the catalytic subunits.

Gene Ontology: cAMP-dependent protein kinase regulator activity (GO:0008603); cAMP-dependent protein kinase complex (GO:0005952)